# Addison disease
KEGG disease H01598
Also called: Primary adrenal insufficiency; Hypoadrenocorticism
Category: Endocrine and metabolic disease

Primary adrenocortical insufficiency, also known as Addison disease, is a rare but fatal endocrine disorder characterized by the progressive destruction of the adrenal cortex, resulting in insufficient production of glucocorticoids, mineralocorticoids, and adrenal androgens. Although tuberculosis remains a significant cause in developing countries, autoimmune adrenalitis is the most common cause of Addison disease in developed nations. It has also been reported that DAX1/NR0B1 mutations result in X-linked adrenal hypoplasia congenita (X-linked Addison disease). The clinical manifestations before a life-threatening adrenal crisis (shock, hypotension, and volume depletion) are subtle and can include hyperpigmentation, fatigue, anorexia, orthostasis, nausea, muscle and joint pain, and salt craving. Symptoms are gradual and worsen over a period of years, making early diagnosis difficult. Treatment for Addison disease consists of lifelong hormone therapy with glucocorticoids and mineralocorticoids.

[Genes]
NR0B1 (nuclear receptor subfamily 0 group B member 1)

[Drugs]
Triamcinolone acetonide
Dexamethasone sodium phosphate
Hydrocortisone
Prednisolone sodium phosphate
Prednisone
Fludrocortisone acetate

[Parent group]
Chromosome Xp21 deletion syndrome

[Subgroups]
Congenital adrenal hypoplasia (AHC)

[Classification]
Human diseases in ICD-11 classification > 05 Endocrine, nutritional or metabolic diseases > Endocrine diseases > Disorders of the adrenal glands or adrenal hormone system > 5A74  Adrenocortical insufficiency

[Cross-references]
ICD-11: 5A74.0
MeSH: D000224 D000075262
OMIM: 240200 300200

[References]
Napier C and Pearce SH. Current and emerging therapies for Addison's disease. Curr Opin Endocrinol Diabetes Obes 21:147-53 (2014) doi:10.1097/MED.0000000000000067
Michels A and Michels N. Addison disease: early detection and treatment principles. Am Fam Physician 89:563-8 (2014) PMID:24695602 [drug, marker]
Zhang YH et al. DAX1 mutations map to putative structural domains in a deduced three-dimensional model. Am J Hum Genet 62:855-64 (1998) PMID:9529340
